Moxifloxacin
Mus musculus, Comparative Toxicogenomics Database, MeSH D000077266

Effects on cell and tissue processes:
- Moxifloxacin promotes the reaction [INS protein results in increased establishment of protein localization to plasma membrane], in 3T3-L1 Cells (PMID 30591588)
- Moxifloxacin promotes the reaction [[INS protein results in increased establishment of protein localization to plasma membrane] which affects the localization of SLC2A4 protein], in 3T3-L1 Cells (PMID 30591588)
